Pathway figure: Proposed mechanism for CRY’s effect on susceptibility to stress-induced depression-like behavior
Paper: Vulnerability to helpless behavior is regulated by the circadian clock component CRYPTOCHROME in the mouse nucleus accumbens. Alessandra Porcu, et al. Proc Natl Acad Sci U S A. 2020 Jun 16;117(24):13771-13782. PMC7306774, F7
Text mining of the figure suggests these Homo sapiens genes: MICE, PER2, FOS

Caption: Proposed mechanism for CRY’s effect on susceptibility to stress-induced depression-like behavior. Our data suggest that stressful ITS training can induce circadian clock dysfunction in the NAc, perhaps a phase shift. This clock dysfunction leads to a change in the 24-h timing of Cry expression such that CRY protein levels are higher in the early night, at the beginning of the active phase. Normal DA reward circuit function and mood regulation depend crucially on MSN activity in the NAc, regulated by synaptic input from dopaminergic neurons in the VTA. During the nocturnal active period of mice, higher levels of CRY may act on G proteins [potentially through inhibition of the adenylate cyclase pathway ()] in D1R-MSNs of the NAc to block daily activation of D1 receptors, thereby compromising DA reward signaling and leading to depression-like behavior. Individual differences in depression-like behavior may be due, at least in part, to individual differences in prior history of stressful experience during development. Image created with BioRender.com. Adenylate cyclase, AC; cyclic adenosine monophosphate, cAMP.
